Organism: Escherichia coli (strain K12 / MC4100 / BW2952)

Sub-pathway: glutathione from L-cysteine and L-glutamate
Step 1 of 2: Glutamate--cysteine ligase, gene gshA (BWG_2429), UniProt C4ZYT8, EC 6.3.2.2
  L-cysteine + L-glutamate + ATP = gamma-L-glutamyl-L-cysteine + ADP + phosphate + H(+) [RHEA:13285]
  Evidence for the pathway: by sequence model

Pathway: glutathione biosynthesis (sulfur metabolism) in Escherichia coli (strain K12 / MC4100 / BW2952).
